Triosephosphate isomerase (gene TPIA, UniProt Q1JHV5, HMDBP13077); also called TIM, TPI, Triose-phosphate isomerase

Organism: Streptococcus pyogenes MGAS10270
EC: 5.3.1.1
Specific function: Involved in the gluconeogenesis. Catalyzes stereospecifically the conversion of dihydroxyacetone phosphate (DHAP) to D-glyceraldehyde-3-phosphate (G3P).
Domains: TIM (PF00121)

Reactions
Glyceraldehyde 3-phosphate = Dihydroxyacetone phosphate (experimental data; R01015)

Pathways
Biosynthesis of amino acids (map01230); Biosynthesis of secondary metabolites (map01110); Carbon metabolism (map01200); Fructose and mannose metabolism (map00051); gluconeogenesis; glycolysis; Glycolysis / Gluconeogenesis (map00010); Inositol phosphate metabolism (map00562); Microbial metabolism in diverse environments (map01120)

Gene Ontology
Biological process: gluconeogenesis; glycolysis
Cellular component: cytoplasm
Molecular function: triose-phosphate isomerase activity

References
PMID 16636287